Reaction: leucocyanidin,2-oxoglutarate:oxygen oxidoreductase
KEGG reaction R05723

[Equation]
Leucocyanidin + 2-Oxoglutarate + Oxygen <=> Taxifolin + Succinate + CO2 + H2O

[Compounds]
- H2O (C00001, H2O)
- Oxygen (C00007, O2)
- CO2 (C00011, CO2)
- 2-Oxoglutarate (C00026, C5H6O5)
- Succinate (C00042, C4H6O4)
- Taxifolin (C01617, C15H12O7)
- Leucocyanidin (C05906, C15H14O7)

[Substrate-product pairs]
- Taxifolin / Leucocyanidin (RC00235)

[Pathways]
- Flavonoid biosynthesis (map00941)
- Metabolic pathways (map01100)
- Biosynthesis of secondary metabolites (map01110)

[Enzymes]
- anthocyanidin synthase (EC 1.14.20.4)

[Orthologs]
- anthocyanidin synthase (ANS, K05277): Arabidopsis AT4G22870, LDOX

[Cross-references]
- RHEA: 10767
